Kinetic measurements of one enzymatic reaction
Hyphomicrobium methylovorum: hydroxypyruvate reductase (EC 1.1.1.81), Q59463. Source: Purification and characterization of hydroxypyruvate reductase from a serine-producing methylotroph, Hyphomicrobium methylovorum GM2 (PMID 2114287).
  reverse direction; rate law Michaelis-Menten; pH 7, 30 °C; concentration(NADH) 0.00013 M, concentration(unknown compound) 8.333e-06 M s^-1, Km(Glyoxylate) 0.0108 M
Lactobacillus delbrueckii subsp. bulgaricus: D-lactate dehydrogenase (EC 1.1.1.28), ldhA (P26297). Source: Glutamate 264 modulates the pH dependence of the NAD(+)-dependent D-lactate dehydrogenase (PMID 1356978).
  reverse direction; recombinant; pH 7.5, 25 °C; Km(Glyoxylate) 0.1 M, kcat/Km(Glyoxylate) 8600 M^-1 s^-1, kcat 864 s^-1, concentration(NADH) 0.0002 M
  reverse direction
  reverse direction; recombinant; pH 5.5, 25 °C; kcat 584 s^-1, concentration(NADH) 0.0002 M, Km(Glyoxylate) 0.0028 M, kcat 292 s^-1, kcat/Km(Glyoxylate) 1.04e+05 M^-1 s^-1
Lactobacillus delbrueckii subsp. bulgaricus: D-lactate dehydrogenase (EC 1.1.1.28), ldhA (P26297). Source: Primary structure, physicochemical properties, and chemical modification of NAD(+)-dependent D-lactate dehydrogenase. Evidence for the presence of Arg-235, His-303, Tyr-101, and Trp-19 at or near the active site (PMID 1569100).
  reverse direction; pH 7.5, 25 °C; kcat 864 s^-1, Km(Glyoxylate) 0.01 M, concentration(NADH) 0.0002 M, kcat/Km(Glyoxylate) 8.64e+04 M^-1 s^-1
Lactobacillus helveticus: D-lactate dehydrogenase (EC 1.1.1.28), P30901. Source: Cloning and overexpression of Lactobacillus helveticus D-lactate dehydrogenase gene in Escherichia coli (PMID 1396685).
  reverse direction; pH 7.5, 25 °C; Km(Glyoxylate) 0.067 M, concentration(NADH) 0.00014 M, kcat 351 s^-1, kcat/Km(Glyoxylate) 5200 M^-1 s^-1
Oryctolagus cuniculus: glycerol-3-phosphate dehydrogenase (NAD+) (EC 1.1.1.8), GPD1 (P08507). Source: A Study of the Kinetics and Mechanism of Rabbit Muscle L-Glycerol 3-Phosphate Dehydrogenase (PMID 4377219).
  reverse direction; tissue muscle; rate law Dalziel equation for two substrate reaction; pH 8, 25 °C; Km(Glyoxylate) 0.0007 M, Km(NAD+) 0.000144 M, unknown 1.56e-05 M^2 s, concentration(Glyoxylate) 0 to 0.005 M, concentration(NAD+) 0 to 0.000525 M, unknown(Glyoxylate) 0.03 M s, unknown(NAD+) 0.0062 M s, unknown 43 s
Rattus norvegicus: glyoxylate reductase (NADP+) (EC 1.1.1.79), Grhpr (B0BN46). Source: Coenzyme specificity of mammalian liver D-glycerate dehydrogenase (PMID 2689175).
  reverse direction; tissue liver; rate law Michaelis-Menten; pH 7.2, 25 °C; concentration(Glyoxylate) 0.0001 M, Vmax 2.167e-05 mol s^-1 g^-1, Km(NADH) 9.1e-05 M
Saccharomyces cerevisiae: glyoxylate reductase (EC 1.1.1.26). Source: Purification and enzymatic properties of glyoxylate reductase II from baker's yeast (PMID 6993451).
  reverse direction; pH 7, 25 °C; Km(NADH) 0.00043 M, concentration(Glyoxylate) 0.05 M
Spinacia oleracea: glyoxylate reductase (EC 1.1.1.26).
  reverse direction; pH 7.1, 25 °C; concentration(Glyoxylate) 5e-05 to 0.001 M, Km(Glyoxylate) 0.0011 M, concentration(NADH) 0.0002 M
  reverse direction; pH 7.1, 25 °C; Km(NADH) 0.00015 M, concentration(NADH) 0 to 0.0002 M, concentration(Glyoxylate) 0.0025 M
Spinacia oleracea: glyoxylate reductase (EC 1.1.1.26). Source: Identification of hydroxypyruvate and glyoxylate reductases in maize leaves (PMID 16667010).
  reverse direction; tissue leaf; pH 7.1, 22 °C; concentration(Glyoxylate) 0.0002 to 0.02 M, Vmax 0.00102 katal g^-1, concentration(NADH) 0.0002 M, Km(Glyoxylate) 0.025 M
Thermococcus litoralis: glyoxylate reductase (EC 1.1.1.26), gyaR (Q9C4M5). Source: A novel hyperthermophilic archaeal glyoxylate reductase from Thermococcus litoralis. Characterization, gene cloning, nucleotide sequence and expression in Escherichia coli (PMID 11532010).
  reverse direction; rate law Michaelis-Menten; pH 6.5, 50 °C; Km(Glyoxylate) 0.00073 M, specific enz. activity 0.0007417 katal g^-1, concentration(NADH) 0.0001 M, concentration(Glyoxylate) 0 to 0.00225 M
  reverse direction; rate law Michaelis-Menten; pH 6.5, 50 °C; concentration(Glyoxylate) 0.00225 M, Km(NADH) 6.7e-05 M, concentration(NADH) 0 to 0.0001 M
  reverse direction; inhibited by 1,4-Dithiothreitol
Zea mays: glyoxylate reductase (EC 1.1.1.26).
  reverse direction; pH 7.1, 22 °C; concentration(Glyoxylate) 0.0002 to 0.02 M, concentration(NADH) 0.0002 M, Vmax 2.85e-06 katal g^-1, Km(Glyoxylate) 0.0017 M
Zea mays: glyoxylate reductase (NADP+) (EC 1.1.1.79). Source: Identification of hydroxypyruvate and glyoxylate reductases in maize leaves (PMID 16667010).
  reverse direction; tissue leaf; pH 7.1, 22 °C; Vmax 3.71e-06 katal g^-1, Km(Glyoxylate) 0.0125 M, concentration(Glyoxylate) 0.0002 to 0.02 M, concentration(NADH) 0.0002 M

Reaction: NAD+ + Glycolate <-> NADH + H+ + Glyoxylate (SABIO-RK)